Curated chemical-gene interactions, Comparative Toxicogenomics Database
Organism: Homo sapiens

The compound results in increased expression of mRNA:
- IL23A (PMID 19273625)

Interactions in context:
- the compound inhibits the reaction [[IL23A co-treated with IL1B] results in increased expression of IL10] (PMID 19273625)
- the compound inhibits the reaction [Lipopolysaccharides results in increased expression of TNF] (PMID 9298541)

Effects on cell and tissue processes:
- the compound inhibits the reaction [Diclofenac results in decreased glomerular filtration], in Kidney (PMID 18576898)
- the compound inhibits the reaction [Diclofenac results in increased regulation of blood pressure], in Arteries (PMID 18576898)

Compound: Misoprostol (MeSH D016595)
